SynGO synapse annotation of Slc17a6
GO-CAM causal activity model. Organism: Rattus norvegicus.
Rationale: Purified synaptic vesicles from a crude hippocampal LS1 fraction were analyzed using immunogold electron microscopy and western blotting to identify the localization of VGLUT2. For figure 4a, synaptic vesicles were double stained for VGLUT2 and VGAT (arrow heads; large gold particles). The image clearly shows VGLUT2-labelled SVs. No KO control, secondary antibody alone did not produce a signal. in Figure 4b the LS1 fraction was analyzed using western blotting. A clear signal for VGLUT2 was observed in the total crude vesicular fraction, indicating that a subset of SVs in the fraction is expressing VGLUT2. In a sub-fraction of these SVs that was enriched for VGAT expression using immunoisolation, no signal for VGLUT2 was seen, which could be used as an indication for the specificity of the anti-VGLUT2 antibody.. Experimental description: Wistar rats, kept at the animal facilities at the Institute of Basic Medical Sciences, University of Oslo (Norway) or at VU University Medical Center (Amsterdam, The Netherlands), were handled according to the European regulations and under veterinary agreement and supervision.

Annotated activities:
1. activity of Slc17a6 [cell fractionation, electron microscopy, immunodetection assay, qualitative western immunoblotting: PMID 18502731]
   occurs in: synaptic vesicle membrane (part of hippocampal formation) [PMID 18502731]

Gene products: Slc17a6